EC 1.7.1.16: nitrobenzene nitroreductase

Class: Oxidoreductases (EC 1.-.-.-) > Acting on other nitrogenous compounds as donors (EC 1.7.-.-) > With NAD(+) or NADP(+) as acceptor (EC 1.7.1.-)
Reaction catalysed:
- N-phenylhydroxylamine + 2 NADP(+) + H2O = nitrobenzene + 2 NADPH + 2 H(+)
Rhea reactions: N-phenylhydroxylamine + 2 NADP(+) + H2O = nitrobenzene + 2 NADPH + 2 H(+) (RHEA:52884)
Comments:
- The enzyme, characterized from Pseudomonas species, catalyzes two successive reductions of nitrobenzene, via a nitrosobenzene intermediate.
- It is also active on 1-chloro-4-nitrobenzene.
Cofactors recorded on its proteins: FMN (2)
Pathways recorded on its proteins:
- Xenobiotic degradation; nitrobenzene degradation (2)
- Xenobiotic degradation; 4-chloronitrobenzene degradation (1)

Swiss-Prot proteins (2 in 2 organisms):
- Comamonas testosteroni (Pseudomonas testosteroni): cnbA (Q5XW77)
- Ectopseudomonas oleovorans (Pseudomonas oleovorans): nbzA (Q6DLR9)
